Equation: avenacoside B + H2O = 26-desgluco-avenacoside B + D-glucose
Participants:
- avenacoside B: CHEBI:2938; formula C57H92O28, charge 0; SMILES C[C@@H]1O[C@@H](O[C@H]2[C@H](O[C@H]3CC[C@@]4(C)C(=CC[C@H]5[C@@H]6C[C@@H]7O[C@]8(CC[C@@](C)(CO[C@@H]9O[C@H](CO)[C@@H](O)[C@H](O)[C@H]9O)O8)[C@@H](C)[C@@H]7[C@@]6(C)CC[C@@H]54)C3)O[C@H](CO)[C@@H](O[C@@H]3O[C@H](CO)[C@@H](O)[C@H](O[C@@H]4O[C@H](CO)[C@@H](O)[C@H](O)[C@H]4O)[C@H]3O)[C@@H]2O)[C@H](O)[C@H](O)[C@H]1O
- H2O [water]: CHEBI:15377; formula H2O, charge 0; SMILES O
- 26-desgluco-avenacoside B [26-desglucoavenacoside B]: CHEBI:75931; formula C51H82O23, charge 0; SMILES C[C@@H]1O[C@@H](O[C@H]2[C@H](O[C@H]3CC[C@@]4(C)C(=CC[C@H]5[C@@H]6C[C@@H]7O[C@]8(CC[C@@](C)(CO)O8)[C@@H](C)[C@@H]7[C@@]6(C)CC[C@@H]54)C3)O[C@H](CO)[C@@H](O[C@@H]3O[C@H](CO)[C@@H](O)[C@H](O[C@@H]4O[C@H](CO)[C@@H](O)[C@H](O)[C@H]4O)[C@H]3O)[C@@H]2O)[C@H](O)[C@H](O)[C@H]1O
- D-glucose [D-glucopyranose]: CHEBI:4167; formula C6H12O6, charge 0; SMILES OC[C@H]1OC(O)[C@H](O)[C@@H](O)[C@@H]1O
Reaction SMILES (left to right): [H][C@@]12C/C=C3/C[C@@H](O[C@@H]4O[C@H](CO)[C@@H](O[C@@H]5O[C@H](CO)[C@@H](O)[C@H](O[C@@H]6O[C@H](CO)[C@@H](O)[C@H](O)[C@H]6O)[C@H]5O)[C@H](O)[C@H]4O[C@@H]4O[C@@H](C)[C@H](O)[C@@H](O)[C@H]4O)CC[C@]3(C)[C@@]1([H])CC[C@@]1(C)[C@@]2([H])C[C@]2([H])O[C@]3(CC[C@@](C)(CO[C@@H]4O[C@H](CO)[C@@H](O)[C@H](O)[C@H]4O)O3)[C@@H](C)[C@]12[H].[H]O[H]>>[H][C@@]12C/C=C3/C[C@@H](O[C@@H]4O[C@H](CO)[C@@H](O[C@@H]5O[C@H](CO)[C@@H](O)[C@H](O[C@@H]6O[C@H](CO)[C@@H](O)[C@H](O)[C@H]6O)[C@H]5O)[C@H](O)[C@H]4O[C@@H]4O[C@@H](C)[C@H](O)[C@@H](O)[C@H]4O)CC[C@]3(C)[C@@]1([H])CC[C@@]1(C)[C@@]2([H])C[C@]2([H])O[C@]3(CC[C@@](C)(CO)O3)[C@@H](C)[C@]12[H].OC[C@H]1OC(O)[C@H](O)[C@@H](O)[C@@H]1O
Status: approved, chemically balanced.

Enzymes curated in Swiss-Prot (2 proteins, 1 organisms):
- Avena sativa (Oat): P60A (Q38786; experimental; PMID:15797725, PMID:24226684, PMID:8000004, PMID:9858780); P60B (Q9ZP27; experimental; PMID:11061978, PMID:24226684)

Literature: PMID:8013661, PMID:8000004

Enzyme classification: EC 3.2.1.188, avenacosidase
Cross-references: MetaCyc RXN-14980; KEGG R10580
Rhea entry RHEA:38911.
